bsk146 (ZFIN:ZDB-GENE-060313-3)
GO-CAM causal activity model. Organism: Danio rerio.

Annotated activities:
- bsk146 has protein kinase activity [PMID 16403448]